Model for the functions and acquisition pathways of acetyl-CoA in multiple organelles of Toxoplasma
An endoplasmic reticulum localized acetyl-CoA transporter is required for efficient fatty acid synthesis in Toxoplasma gondii. Biyun Qin, et al. Open Biol. 2024 Nov;14(11). PMC11557232, F6

A model for the functions and acquisition pathways of acetyl-CoA in multiple organelles of Toxoplasma. Toxoplasma has multiple ways to produce and use acetyl-CoA in different organelles. It can be generated from pyruvate by BCKDH or PDH in the mitochondrion and apicoplast, respectively, which is then used to fuel the TCA cycle in the mitochondrion, or the FAS II pathway for fatty acid synthesis in the apicoplast. Acetyl-CoA can also be generated by ACS or ACL in the cytosol, using acetate or citrate as substrates, respectively. In the nucleus, acetyl-CoA may be generated by ACS, or it is imported from the cytosol, to enable protein acetylation. Acetyl-CoA is also a critical substrate for fatty acid elongation pathway FAE in the ER, but no acetyl-CoA synthesis has been reported in the ER. By contrast, the TgAT1 transporter is probably involved in translocating cytosolic acetyl-CoA to the ER. Glu, glucose; GT1, glucose transporter; PEP, phosphoenolpyruvate; Pyr, pyruvate; APC, apicoplast pyruvate carrier; FAS II, type II fatty acid synthesis pathway; APT, apicoplast phosphate translocator; PYK2, pyruvate kinase 2; PDH, pyruvate dehydrogenase; ATS1, apicoplast glycerol-3-phosphate acyltransferase; TCA cycle, tricarboxylic acid cycle; MPC, mitochondrial pyruvate carrier; BCKDH, branched-chain α-ketoacid dehydrogenase; Ac-CoA, acetyl-CoA; Cit, citrate; α-KG, α-ketoglutarate; Suc, succinate; Mal, malate; ACS, acetyl-CoA synthetase; ACL, ATP citrate lyase; FAE, fatty acid elongation pathway; AT1, acetyl-CoA transporter. The arrows represent catalytic reactions or pathways (it should be noted that this is a highly simplified outline and that the number of arrows does not reflect the number of enzymatic steps required)

Text mining of the figure suggests these Homo sapiens genes: MAL, CIT, APC
